Pathway figure: Nuclear export of RNA
Paper: Advances in understanding and targeting eIF4E activity. Sabrina D'Agostino, et al. Biochem Soc Trans. 2025 Jul 09;NA(NA). PMC12410004, F2
Text mining of the figure suggests these Homo sapiens genes: NXT1, NXF1, RANBP2, LRPPRC, EIF4E

Caption: A) The transcription export (TREX) complex (comprising UAP56, CIP29 and Aly/Ref proteins) is recruited to and assembled around the 5' cap-binding complex (CBC) of mRNAs containing exon-junction complexes (EJCs). Together with the THO multi-subunit complex, TREX bridges interactions between the target mRNA and the NXF1:NXT1 receptor complex facilitating transport through the nuclear pore complex (NPC). Upon reaching the cytoplasmic face of the NPC, cargo mRNA release is mediated by the ATP-dependent DEAD-box helicase DDX19 and its co-factor Gle1, allowing mRNA transcripts to diffuse into the cytoplasm for translation by ribosomes. Subsequently, the major cytoplasmic fibril component RanBP2 plays a key role in recycling export-factors back into the nucleus. B) RNAs containing 4ESE USER codes follow an alternative export pathway driven by eIF4E and the Chromosomal Maintenance 1/Exportin 1 (CRM1/XPO1) export receptor in a Ran-dependent manner. CRM1 does not bind mRNA directly but instead recognizes leucine-rich nuclear export signals within shuttling and adaptor proteins, which in turn associate with RNA or RNA-binding proteins. In eIF4E-specific export, the RNA-binding protein human antigen leucine-rich pentatricopeptide repeat containing protein (LRPPRC) binds both the 4ESE and cap-bound eIF4E. To facilitate CRM1-mRNP complex export, CRM1 directly interacts with nucleoporins (Nups) at the nuclear basket of the NPC. In the cytoplasm, Ran GTPase-activating protein (RanGAP) promotes GTP hydrolysis, leading to the dissociation of CRM1 from its cargo and subsequent mRNA release. Finally, cap-free eIF4E is targeted by Importin 8 for re-import into the nucleus [7,36]. Created in BioRender. https://BioRender.com/j26w708
